Reaction: 3'-Sialyllactose + 3-O-beta-D-Galactopyranosyl-D-arabinitol <-> Lactose + Sialyl-3-O-beta-D-galactopyranosyl-D-arabinitol (SABIO-RK)
MetaNetX Reaction: MNXR131697

Trypanosoma cruzi: exo-alpha-sialidase (EC 3.2.1.18), Q26966. Source: Lactose derivatives are inhibitors of Trypanosoma cruzi trans-sialidase activity toward conventional substrates in vitro and in vivo (PMID 15070857).
  - 3-O-beta-D-Galactopyranosyl-D-arabinitol + 3'-Sialyllactose => Sialyl-3-O-beta-D-galactopyranosyl-D-arabinitol + Lactose; tissue trypomastigote; rate law Michaelis-Menten; recombinant; pH 7, 25 °C; Km(3-O-beta-D-Galactopyranosyl-D-arabinitol) 0.00116 M, concentration(3-O-beta-D-Galactopyranosyl-D-arabinitol) 0 to 0.00125 M, concentration(unknown compound) 0.002 mg/ml, concentration(3'-Sialyllactose) 0.001 M